# S-adenosyl-L-methionine:gentamicin X2 C6'-methyltransferase
KEGG reaction R13180

[Equation]
Gentamicin X2 + 2 S-Adenosyl-L-methionine + Reduced acceptor <=> Antibiotic G-418 + 5'-Deoxyadenosine + L-Methionine + S-Adenosyl-L-homocysteine + Acceptor

[Compounds]
- S-Adenosyl-L-methionine (C00019, C15H22N6O5S)
- S-Adenosyl-L-homocysteine (C00021, C14H20N6O5S)
- Acceptor (C00028)
- Reduced acceptor (C00030)
- L-Methionine (C00073, C5H11NO2S)
- 5'-Deoxyadenosine (C05198, C10H13N5O3)
- Gentamicin X2 (C17702, C19H38N4O10)
- Antibiotic G-418 (C17703, C20H40N4O10)

[Substrate-product pairs]
- Gentamicin X2 / Antibiotic G-418 (RC03408)

[Pathways]
- Neomycin, kanamycin and gentamicin biosynthesis (map00524)
- Biosynthesis of secondary metabolites (map01110)

[Enzymes]
- gentamicin X2 methyltransferase (EC 2.1.1.390)

[Orthologs]
- gentamicin X2 methyltransferase (genK, gacD, K20594)

[Comment]
- three-step reaction (see R13182+R11294+R13183)

[Cross-references]
- RHEA: 77230
